Text mining of the figure suggests these Homo sapiens genes: BATF, IRF4, ZAP70, CD28, IFNG, CD86, CD80
Text mining of the figure suggests these Mus musculus genes: Batf, Irf4, Zap70, Cd28, Ifng, Cd86, Cd80

Caption: Cancer cell immune escape. The binding of the target cell’s MHC or antigen to the T lymphocyte TCR complex induces the release of ER calcium stores, leading to Stim1 oligomerization and allowing calcium entry through plasma membrane CRAC channels. Capacitive Ca2+ entry induces the formation of the Ca2+–CaM–calcineurin complex, which in turn dephosphorylates the transcription factor NFAT, which, within minutes, translocates to the nucleus. When activated alone or with the other transcription factor AP1, NFAT allows T lymphocyte activation, and when paired with BATF or IRF4, NFAT can induce an exhausted phenotype. When bound to regulatory sequences, NFAT can modulate PD-1 expression and IFNγ cytokine secretion. When the link between PD-1 expressed by T lymphocytes and its ligand PD-L1 expressed by cancer cells is established, PD-1/PD-L1 signaling contributes to the modulation of effector functions of cytotoxic CD8 T cells. Cancer cells can also express other regulatory ligands, such as CD80/CD86 or Galectin-9, to provide a negative regulatory signal to T lymphocytes expressing their respective receptors CTLA-4 and TIM-3, resulting in T cell exhaustion. IFNγ secreted by T lymphocytes can bind to its receptor expressed by tumor cells and can thus activate the Ca2+/CaM/calcineurin pathway through the production of IP3, leading to the activation of NFAT, which can in turn activate the PD-L1 gene, inducing the inhibition of T cells presenting the surface molecule PD-1 and therefore preventing them from proliferating and secreting cytotoxic cytokines. Additionally, calcium influx activates NFAT1, which in turn activates the IFNγ gene promoter, inducing IFNγ production and thus regulating cytotoxic lysis and CSC survival.
Paper: Put in a “Ca2+ll” to Acute Myeloid Leukemia. Clara Lewuillon, et al. Cells. 2022 Feb;11(3):543. PMC8834247, F5
Pathway figure: Put in a “Ca2+ll” to Acute Myeloid Leukemia
